Organism: Homo sapiens

Complexes listed under this subunit:
- [this subunit] x2, CLSPN x2 [PDB; PDB:7ako]
- [this subunit] x2 [PDB; PDB:7bjx, PDB:7akm, PDB:7suj, PDB:5oq7, PDB:5wi2, PDB:8siw, PDB:4qyh, PDB:2e9v]

Subunit: CHEK1